Enzyme: 5-methyltetrahydrosarcinapterin---corrinoid/iron-sulfur protein Co-methyltransferase
EC 2.1.1.245
Class: Transferases > Transferring one-carbon groups > Methyltransferases
Systematic name: 5-methyltetrahydrosarcinapterin:corrinoid/iron-sulfur protein methyltransferase
Also called: cdhD (gene name); cdhE (gene name)

[Reaction]
- a [methyl-Co(III) corrinoid Fe-S protein] + tetrahydrosarcinapterin = a [Co(I) corrinoid Fe-S protein] + 5-methyltetrahydrosarcinapterin

[Reactions in KEGG]
- Methyl-Co(III) corrinoid protein + Tetrahydrosarcinapterin <=> Co(I) corrinoid protein + 5-Methyl-H4SPT (R10385)

[Substrates]
- [methyl-Co(III) corrinoid Fe-S protein]; tetrahydrosarcinapterin

[Products]
- [Co(I) corrinoid Fe-S protein]; 5-methyltetrahydrosarcinapterin

[Comment]
- Catalyses the transfer of a methyl group from the cobamide cofactor of a corrinoid/Fe-S protein to the N5 group of tetrahydrosarcinapterin. Forms, together with EC 1.2.7.4, anaerobic carbon-monoxide dehydrogenase, and EC 2.3.1.169, CO-methylating acetyl-CoA synthase, the acetyl-CoA decarbonylase/synthase complex that catalyses the demethylation of acetyl-CoA in a reaction that also forms CO2. This reaction is a key step in methanogenesis from acetate.

[Orthologs]
- acetyl-CoA decarbonylase/synthase, CODH/ACS complex subunit delta (cdhD, acsD, K00194)
- acetyl-CoA decarbonylase/synthase, CODH/ACS complex subunit gamma (cdhE, acsC, K00197)

[History]
- EC 2.1.1.245 created 2012

[References]
- Maupin-Furlow J and Ferry JG. Characterization of the cdhD and cdhE genes encoding subunits of the corrinoid/iron-sulfur enzyme of the CO dehydrogenase complex from Methanosarcina thermophila. J Bacteriol 178:340-6 (1996) PMID:8550451
- Grahame DA and DeMoll E. Partial reactions catalyzed by protein components of the acetyl-CoA decarbonylase synthase enzyme complex from Methanosarcina barkeri. J Biol Chem 271:8352-8 (1996) PMID:8626532
